Compound: B 823-08
KEGG compound C15664

## Properties
- Formula: C16H14F3N3OS
- Exact mass: 353.0810
- Mol weight: 353.36

## Cross-references
- CAS: 86604-69-5
- PubChem: 17396653
- ChEBI: 80011
- J-GLOBAL: J21.722K
